Reaction: 1-octadecanoyl-2-9-hexadecenoyl-sn-glycerol-3-phosphate (MNXM1093546) + acyl carrier protein = 1-octadecanoyl-sn-glycero-3-phosphate (MNXM734212) + Cis-hexadec-9-enoyl-[acyl-carrier protein] (n-C16:1) (MNXM89949)
Not balanced or not checked.
Compounds:
- 1-octadecanoyl-2-9-hexadecenoyl-sn-glycerol-3-phosphate (MNXM1093546; biggM:pa1801619Z)
- acyl carrier protein (named as in the source reaction)
- 1-octadecanoyl-sn-glycero-3-phosphate (MNXM734212; chebi:74565), C21H41O7P, charge -2, SMILES CCCCCCCCCCCCCCCCCC(=O)OC[C@@H](O)COP(=O)([O-])[O-]
- Cis-hexadec-9-enoyl-[acyl-carrier protein] (n-C16:1) (MNXM89949; biggM:hdeACP), C27H49N2O8PS*, charge -1, SMILES [*]OP(=O)([O-])OCC(C)(C)C(O)C(=O)NCCC(=O)NCCSC(=O)CCCCCCCC=CCCCCCC

The same reaction in each source database:
- BiGG: Acyl carrier protein + 1-octadecanoyl-2-9-hexadecenoyl-sn-glycerol-3-phosphate = 1-octadecanoyl-sn-glycerol 3-phosphate + Cis-hexadec-9-enoyl-[acyl-carrier protein] (n-C16:1)

Names: 1-octadecanoyl-sn-glycerol-3-phosphate O-acyltransferase (16:1(9Z)) (ACP Substrate)

Source identifiers: BiGG AGPATACP_STC_HDE_h
MetaNetX MNXR154456
